Curated chemical-gene interactions, Comparative Toxicogenomics Database
Organism: Mus musculus

The compound results in increased expression of mRNA:
- Cyp24a1 (PMID 15860548)

Interactions in context:
- the compound binds to and results in increased activity of VDR protein (PMID 15860548)

Compound: CD4528 (MeSH C505748)
